L-homocysteine biosynthesis in Pseudomonas entomophila (strain DSM 28517 / CCUG 61470 / CECT 7985 / L48)

Class: Amino-acid biosynthesis

Sub-pathway: L-homocysteine from S-adenosyl-L-homocysteine
Step 1 of 1: Adenosylhomocysteinase, gene ahcY (PSEEN5037), UniProt Q1I3W5, EC 3.13.2.1
  S-adenosyl-L-homocysteine + H2O = L-homocysteine + adenosine [RHEA:21708]
  Cofactors: NAD(+)
  Location: Cytoplasm
  Function: May play a key role in the regulation of the intracellular concentration of adenosylhomocysteine.
  Evidence for the pathway: by sequence model
